(2R,3aS,5aS,10S,14S,15R,18aS,18bR)-10-ethyl-14-hydroxy-15-methyl-2-{[(3R,4R,5R,6S)-3,4,5-trihydroxy-6-methyloxan-2-yl]oxy}-1H,2H,3H,3aH,5aH,8H,10H,11H,12H,13H,14H,15H,16H,18aH,18bH-indeno[5,4-e]oxacyclopentadecane-8,16-dione (cpd35786) in ModelSEED biochemistry

formula C30H44O9, charge 0, mass 548.672; SMILES CC[C@H]1CCC[C@H](O)[C@@H](C)C(=O)/C=C/[C@H]2[C@@H]3C[C@H](O[C@@H]4O[C@@H](C)[C@H](O)[C@@H](O)[C@H]4O)C[C@H]3C=C[C@H]2/C=C/C(=O)O1; InChIKey XLNHRKMLLJUXMU-RFCQDVLTSA-N

Synonyms: rhamnosyl tricyclic spinosyn pseudoaglycone

MetaCyc CPD-14630

Formed in:
- dTDP-rhamnose + (2R,3aS,5aS,10S,14S,15R,18aS,18bR)-10-ethyl-2,14-dihydroxy-15-methyl-1H,2H,3H,3aH,5aH,8H,10H,11H,12H,13H,14H,15H,16H,18aH,18bH-indeno[5,4-e]oxacyclopentadecane-8,16-dione <=> H+ + dTDP + (2R,3aS,5aS,10S,14S,15R,18aS,18bR)-10-ethyl-14-hydroxy-15-methyl-2-{[(3R,4R,5R,6S)-3,4,5-trihydroxy-6-methyloxan-2-yl]oxy}-1H,2H,3H,3aH,5aH,8H,10H,11H,12H,13H,14H,15H,16H,18aH,18bH-indeno[5,4-e]oxacyclopentadecane-8,16-dione (rxn41766)
Consumed in:
- (2R,3aS,5aS,10S,14S,15R,18aS,18bR)-10-ethyl-14-hydroxy-15-methyl-2-{[(3R,4R,5R,6S)-3,4,5-trihydroxy-6-methyloxan-2-yl]oxy}-1H,2H,3H,3aH,5aH,8H,10H,11H,12H,13H,14H,15H,16H,18aH,18bH-indeno[5,4-e]oxacyclopentadecane-8,16-dione => (2R,3aS,5aR,5bS,9S,13S,14R,16aS,16bR)-9-ethyl-13-hydroxy-14-methyl-2-{[(3R,4R,5R,6S)-3,4,5-trihydroxy-6-methyloxan-2-yl]oxy}-1H,2H,3H,3aH,5aH,5bH,6H,7H,9H,10H,11H,12H,13H,14H,15H,16aH,16bH-as-indaceno[3,2-d]oxacyclododecane-7,15-dione (rxn43795)